petroselinate biosynthesis

Organisms with evidence: Coriandrum sativum
Source: PlantCyc 17.0

Reactions in order:
1. a palmitoyl-[acp] + 2 reduced ferredoxin [iron-sulfur] cluster + dioxygen + 2 H+ => a (4Z)-hexadec-4-enoyl-[acp] + 2 oxidized ferredoxin [iron-sulfur] cluster + 2 H2O (EC 1.14.19.11; RXN-8390)
   enzyme: Δ4-palmitoyl-ACP desaturase [Coriandrum sativum], gene not recorded (protein Δ4-acyl-ACP desaturase); located in plastid
2. a (4Z)-hexadec-4-enoyl-[acp] + a malonyl-[acp] + H+ => a (6Z)-3-oxooctadec-6-enoyl-[acp] + ACP + CO2 (EC 2.3.1.179; RXN-8391)
   enzyme: β-ketoacyl-ACP synthetase [Coriandrum sativum], encoded by KAS I; inhibited by cerulenin; located in plastid
3. a (6Z)-3-oxooctadec-6-enoyl-[acp] + NADPH + H+ => a (3R,6Z)-3-hydroxyoctadec-6-enoyl-[acp] + NADP+ (EC 1.1.1.100; RXN-9552)
   no enzyme is linked to this step in the database
4. a (3R,6Z)-3-hydroxyoctadec-6-enoyl-[acp] => a (2E,6Z)-octadecadienoyl-[acp] + H2O (EC 4.2.1; RXN-9553)
   no enzyme is linked to this step in the database
5. a (2E,6Z)-octadecadienoyl-[acp] + NADPH => a petroselinoyl-[acp] + NADP+ (EC 1.3.1; RXN-9554)
   no enzyme is linked to this step in the database
6. a petroselinoyl-[acp] + H2O => petroselinate + ACP + H+ (EC 3.1.2.14; RXN-9551)
   no enzyme is linked to this step in the database

Genes (1): KAS I

Identifier: PWY-5367
Pathway class: Unsaturated Fatty Acid Biosynthesis
Linked pathways: CPD-8195 -> acyl-[acyl-carrier protein] thioesterase pathway
Expected taxonomic range: Magnoliopsida
References: PMID 11669576

Summary:
Oleic acid (18:1delta9) is the most commonly found mono-unsaturated fatty acids in plant oils. However a number of novel mono-unsaturated fatty acid species are naturally accumulated in some plants. Petroselinic acid (18:1delta6) is enriched in seeds of Umbelliferae species such as carrot and coriander. Unlike the biosynthesis of delta6-hexadecenoic acid (16:1delta6) (sapienate biosynthesis) which is derived from 16:0-ACP in a single step reaction catalyzed by an acyl-ACP delta6 desaturase. The biosynthesis of petroselinic acid (18:1delta6) however involves two steps requiring a delta4 desaturase and a specialized elongase for unsaturated fatty acids. Both enzymes were found specifically expressed in the coriander seed endosperm, and their presence correlates with the production of petroselinic acid.
